Pathway figure: Redox regulation of cell mobility
Paper: Redox regulation in tumor cell epithelial–mesenchymal transition: molecular basis and therapeutic strategy. Jingwen Jiang, et al. Signal Transduct Target Ther. 2017;2:17036. PMC5661624, F4
Possible Homo sapiens genes, matched automatically to the figure's text: MDM2, RHOA, SRC, RAC1, CDC42, CTNNB1, GSK3B, PTEN

Caption: Redox regulation of cell mobility. ROS activate Src by inducing the formation of disulfide bonds. Activated Src binds with FAK to promote RhoA/ROCK signaling and FA formation. The Src-FAK complex also activates ERK and promotes the transcription of MMPs, Snail and Twist. Furthermore, FAK confers tumor cells with anoikis resistance by inducing Mdm2-mediated p53 degradation. In addition, PTP can also undergo oxidation and inactivation in response to oxidative stress, leading to inhibition of the FAK-Src complex. ROS inactivate PTEN by oxidative modification and activate the PI3K/Akt signaling pathway, leading to the activation of both Rac1/CDC42 and the NF-κB signaling pathways, which enhances cancer cell mobility. Moreover, the PI3K/Akt axis can inhibit GSK-3β activity and promote the nuclear-translocation of β-catenin, resulting in the transcription of Snail, Twist and MMPs. ROS, reactive oxygen species; FAK, focal adhesion kinase; ROCK, Rho-associated kinase; FA, focal adhesion; ERK, extracellular signal-regulated kinases; MMPs, matrix metalloproteinases; PTP, phosphotyrosine-phosphatase; PTEN, phosphatase and tensin homolog; PI3K, phosphoinositide 3-Kinase; CDC42, cell division cycle 42; NF-κB, nuclear factor-κB; GSK-3β, glycogen synthase kinase-3β; MMPs, matrix metalloproteinases.
